MNXR115362: beta-glucosidase

Reaction: D-glucose + a non glucosylated D-glucose acceptor = Glycoside of aldohexose + H2O
Not balanced or not checked.
Compounds:
- D-glucose (MNXM1364061; chebi:4167), C6H12O6, charge 0, SMILES OC[C@H]1OC(O)[C@H](O)[C@@H](O)[C@@H]1O
- a non glucosylated D-glucose acceptor (MNXM96067; metacycM:Non-Glucosylated-Glucose-Acceptors), H4O*, charge 0, SMILES [H]O[*]([H])([H])[H]
- Glycoside of aldohexose (MNXM729755; chebi:5496), C6H11O6*, charge 0, SMILES [*]O[C@@H]1O[C@H](CO)[C@@H](O)[C@H](O)[C@H]1O
- H2O (WATER; mnx:WATER), H2O, charge 0, SMILES [H]O[H]
EC numbers: 3.2.1.21 (beta-glucosidase)

The same reaction in each source database:
- MetaCyc 3.2.1.21-RXN: a beta-D glucoside + H2O => a non glucosylated D-glucose acceptor + D-glucopyranose
